E2F3: innate immunity interactions
Curated in InnateDB. Organism: Homo sapiens.

E2F1 interacts with E2F3 (physical association; E2F3 dna). chromatin immunoprecipitation assay, epithelial cell, cervical cancer cell line, PMID 24912499
E2F3 interacts with ELAVL1 (physical association; E2F3 rna). anti bait coimmunoprecipitation, epithelial cell, cervical cancer cell line, PMID 19322201
PA2G4 interacts with E2F3 (transcriptional regulation; PA2G4 dna). chromatin immunoprecipitation assay, keratinocyte, PMID 21085677